quercetin triglucoside biosynthesis

Organisms with evidence: Pisum sativum
Source: PlantCyc 17.0

Identifier: PWY-7173
Pathway class: Glycosylation; Flavonol Biosynthesis
Linked pathways: quercetin -> flavonol biosynthesis
Expected taxonomic range: Fabaceae
References: PMID 13896010, 16665658, 16663526, 160697, 6462109, 145116

Summary:
Flavonol triglucosides and their coumaryl ester derivatives have been found to constitute the main flavonoids in pea (Pisum sativum). Etiolated pea plants contain mainly kaempferol triglucosides (see kaempferol triglucoside biosynthesis) whereas in light-grown pea plants quercetin triglucosides (this pathway) are more abundant. The flavonol triglucosides are distributed in different organs of the pea plant, kaempferol triglucosides occur in leaves and stems and quercetin triglucosides dominate in leaves, petioles and tendrils. Only the flavonol triglucosides and their acylated derivatives accumulate in vivo, however the intermediates of the pathway, i.e. quercetin-3-glucoside and quercetin 3-O-sophoroside, have been detected in in vitro experiments [PMID 160697]. The physiological role of the flavonol triglucosides and acylated derivatives in Pisum sativum is still largly unknown. However, the flavonol (acyl)triglucosides have been found to inhibit the indole acetic acid oxidase indicating its possible involvement in IAA metabolism and photomorphogenetic growth processes [PMID 13896010]. It also could be demonstrated that the compounds are somehow associated with chlorophyll content, specific leaf mass, photosynthetic rate and stomatal frequency [PMID 16665658] [PMID 16663526]. The formation of the quercetin mono-, di- and triglucoside had been demonstrated in crude cell extracts of Pisum sativum [PMID 160697]. Three similar yet different glucosyltransferases catalyzing the sequential (1->2) glucosylation of the aglycone have been isolated, partially purified and biochemically characterized [PMID 6462109]. The glucosyltransferases are distinguished by substrate specificity, physico-chemical properties and kinetic parameter. The flavonol glucosyltransferase catalyzing the formation of quercetin-3-glucoside from quercetin only accepts the aglycone but not any glucosylated flavonols. The second step in the pathway catalyzed by flavonol 3-glucoside 2"-glucosyltransferase yielding quercetin 3-O-sophoroside does not act on the aglycone or the flavonol diglucoside. The final reaction generating quercetin 3-O-β-D-glucosyl-(1->2)-glucosyl-(1->2)-β-D-glucoside is realized by a flavonol diglucoside 2"-glucosyltransferase which invariably only accepts the flavonol 3-O-glucosyl (1->2)-glucosides [PMID 6462109]. Although preliminary experiments have shown the formation of quercetin coumaryltriglucoside [PMID 145116] (compare kaempferol triglucoside biosynthesis) the responsible enzymatic activity still remains to be shown and is therefore not included in the depicted pathway.

Reactions in order:
1. quercetin + UDP-α-D-glucose => UDP + quercetin-3-O-β-D-glucoside + H+ (EC 2.4.1.91; RXN1F-462)
   enzyme: flavonol 3-O-glucosyltransferase [Lotus japonicus], encoded by LjContig00222g0010297, Lj3g0021326, LjContig00155g0000309, LjContig00155g0013494, Lj4g0025345, Lj1g0007161, LjContig00155g0015810, Lj4g0004361, Lj6g0021042, LjContig00155g0015949, Lj1g0010913, Lj4g0013360, LjContig00155g0014724, LjContig00155g0003088, Lj2g0010208, Lj5g0002064
   enzyme: Glyma.02G104600 [Glycine max], encoded by Glyma.02G104600
   enzyme: Glyma.02G105300 [Glycine max], encoded by Glyma.02G105300
   enzyme: quercetin 3-O-glucosyltransferase [Arabidopsis thaliana], encoded by UGT73B4 (AT2G15490), UGT71D1 (AT2G29730), UGT73B3 (AT4G34131), UGT89B1 (AT1G73880), UGT76E2 (AT5G59590), UGT76E1 (AT5G59580), UGT71C3 (AT1G07260), UGT71C4 (AT1G07250), UGT88A1 (AT3G16520), UGT71B5 (AT4G15280), UGT72B3 (AT1G01420), UGT76E12 (AT3G46660), UGT78D3 (AT5G17030), UGT76E11 (AT3G46670), UGT71B8 (AT3G21800), UGT73B5 (AT2G15480), UGT71C5 (AT1G07240), UGT71C2 (AT2G29740)
   enzyme: quercetin-3-O-glucosyltransferase [Allium cepa], encoded by UGT73G1; evidence: PMID 14568073. Note: A flavonol glucosyltransferase was isolated from the epidermis of yellow onions (Allium cepa) recombinantly expressed in Escherichia coli and biochemically characterized with regard to molecular function and catalytic properties. The quercetin-O-glucosyltransferase (UGT73G1) catalyzed the transglucosylation of a wider spectrum of flavonoids but expressing high regiospecificity towards the positions C-3 (C-ring), C-7 (A-ring) and C-4' (B-ring) forming mono- and diglucosides in the process. Within the scope of compounds tested and using quercetin as substrate the monoglucosides quercetin 4'-O-glucoside, quercetin-3-glucoside and quercetin 7-O-glucoside were formed together with the diglucosides quercetin 3,4'-O-diglucoside and quercetin 3,7-O-diglucoside. Quercetin-3-O-glucoside and quercetin 3,4'-O-diglucoside were the main products indicating the involvement of UGT73G1 in the biosynthesis of the predominant flavonol glucosides which occur in onion. The molecular weight of the protein determined by SDS-PAGE was between 52 and 54 kDa but was not further specified. When the recombinant UGT73G1 was incubated with quercetin-3-glucoside the main product was quercetin 3,4'-O-diglucoside and the minor product quercetin 3,7-O-diglucoside indicating that quercetin-3-glucoside is the major intermediate for the biosynthesis of both diglucosides.
   enzyme: Glyma.12G058302 [Glycine max], encoded by Glyma.12G058302
   enzyme: Glyma.06G206700 [Glycine max], encoded by Glyma.06G206700
   enzyme: Glyma.11G134300 [Glycine max], encoded by Glyma.11G134300
   enzyme: quercetin 3-O-glucosyltransferase [Fagopyrum esculentum], gene not recorded (protein flavonoid 3-O-glucosyltransferase). Note: The formation of quercetin-3-glucoside from quercetin is catalyzed by the quercetin 3-O-glucosyltransferase which has been isolated from cotyledons of Fagopyrum esculentum (buckwheat). The enzyme was purified to homogeneity and characterized with regard to molecular function and catalytic properties. Quercetin 3-O-glucosyltransferase of buckwheat was very specific towards quercetin and UDP-α-D-glucose but also accepted with low efficiency kaempferol (15.2%) and apigenin (14.9%). The disproportional distribution of rutin in the leaves (very high in upper epidermis and lower in mesophyll and lower epidermis) versus the more consistent activity of quercetin 3-O-glucosyltransferase among all tissues of the leaves indicates that the enzyme functions in the precursor production of quercetin-3-glucoside for rutin biosynthesis especially in the upper epidermis. The quercetin 3-O-glucosyltransferase (Q-3-O-GT) activity mirrored the rutin accumulation observed in the various developmental phases during cotyledon growth. The activity of Q-3-O-GT rose with rutin accumulation and quickly decreased after rutin reached its peak emphasizing its role in rutin biosynthesis
   enzyme: quercetin 3-O-glucosyltransferase [Dimorphandra mollis], gene not recorded (protein flavonoid 3-O-glucosyltransferase). Note: Quercetin 3-O-glucosyltransferase, the enzyme catalyzing the 3-O-glucosylation of quercetin to yield quercetin-3-glucoside was isolated and partially purified from leaves of Dimorphandra mollis (fava d'anta or faveiro), a tree which belongs in the Fabaceae family and grows in the Brazilian savannah (cerrado). Under salt, drought or flood stress the concentration of quercetin, quercetin-3-glucoside and rutin increased along with the corresponding enzyme activities, i.e. quercetin 3-O-glucosyltransferase which was twice as high under flood stress compared to the control.
   enzyme: quercetin 3-O-glucosyltransferase [Rosa hybrid cultivar], encoded by UF3GT2. Note: A cDNA library derived from young, colored leaves of Rosa hybrid cultivar was employed to identify potential flavonol 3-O-glucosyltransferases using UF3GT fragments from Gentiana as a template. The resulting cDNA was recombinantly expressed in yeast and studied with regard to molecular function and biochemical properties. The recombinant flavonol 3-O-glucosyltransferase (UF3GT2) demonstrated a strict substrate affinity towards flavonol aglycones such as quercetin (100% relative activity), myricetin (43%) and kaempferol (42%) and did not glucosylate anthocyanins. The formed 3-O-glucosides, i.e. quercetin-3-glucoside, kaempferol-3-glucoside and myricetin 3-O-glucoside have been found in various rose cultivars. UF3GT2 transcripts were found especially at stage 3 of flower development (sepals open and petals are pink) and were co-expressed along with flavonol synthase indicating their involvement in flower pigmentation processes. Phylogenetic analysis also pointed towards an early gene duplication from UF3GT1 (anthocyanidin 3-O-glucosyltransferase; Rosa hybrid cultivar) before speciation.
   enzyme: quercetin 3-O-glucosyltransferase [Citrus x paradisi], encoded by F3OGT; inhibited by Fe2+, tetranitromethane, 2,4-dinitrobenzenesulfonyl chloride, diacetyl, 5,5'-dithio-bis-2-nitrobenzoate, 1-fluoro-2,4-dinitrobenzene, UDP (allosteric), Zn2+, Cu2+, N-bromosuccinimide, diethylpyrocarbonate; evidence: PMID 19733370. Note: A flavonol glucosyltransferase in Citrus paradise was identified and cloned using primers of a homologue glucosyltransferase from Citrus sinensis. The cDNA was expressed in Escherichia coli and shown to encode a flavonol 3-O-glucosyltransferase (F3OGT) with affinity towards the flavonol aglycones quercetin, kaempferol and myricetin catalyzing the formation of the corresponding 3-O-glucosides, i.e. quercetin-3-glucoside, kaempferol-3-glucoside and myricetin 3-O-glucoside. All other tested substrates, i.e. flavanone, dihydroflavonols, flavone, isoflavone and anthocyanidine were not accepted. The flavonol 3-O-glucosyltransferase regiospecifically glucosylated the flavonol 3-O position of ring C but was shown to depend in enzyme activity on the hydroxylation pattern of the B-ring. O-methylated flavonols (B-ring) were not accepted at all and the hydroxyl 3',4'-position (quercetin) was favored over both 4' (kaempferol) and 3',4',5'-position (myricetin). Quercetin was preferred under non-limiting substrate conditions whereas the enzyme exhibited the highest enzyme efficiency (Kcat/Km) towards kaempferol indicating a more efficient substrate binding at the active site than the other tested flavonols. Using inhibitors which are known to modify certain amino acids the importance of cysteine, histidine, arginine, tryptophan, and tyrosine residues for enzymatic activity was emphasized.
   enzyme: Glyma.02G104800 [Glycine max], encoded by Glyma.02G104800
   enzyme: UDP-glucose:quercetin 3-O-beta-D-glucosyltransferase [Citrus x paradisi], encoded by FGT; evidence: PMID 19733370. Note: A cDNA clone was isolated from Citrus x paradisi. The cDNA encoded a protein that is 96% homologous to C.sinensis FGT. The enzyme catalyzed the glycosylation of flavonol aglycones a quercetin, kaempferol and myricetin. This enzyme does not glucosylate the anthocyanadin, cyanidin unlike many FGT's isolated from other species.
   enzyme: Glyma.03G187600 [Glycine max], encoded by Glyma.03G187600
   enzyme: Glyma.U031524 [Glycine max], encoded by Glyma.U031524
   enzyme: Glyma.14G046500 [Glycine max], encoded by Glyma.14G046500
   enzyme: Glyma.01G067100 [Glycine max], encoded by Glyma.01G067100
   enzyme: quercetin 3-O-glucosyltransferase [Arabidopsis thaliana], encoded by UGT78D2 (AT5G17050); evidence: PMID 15807784, 17277900. Note: The At5g17050 gene has been found to encode a flavonoid 3-O-glucosyltransferase in Arabidopsis thaliana introducing a glucose group to the 3-position of the flavonoid C-ring. The gene was induced in response to plants overexpressing the PAP1 gene encoding an MYB transcription factor. Homozygote mutants bearing T-DNA insertions of the gene did not produce the protein and were found to contain significantly less anthocyanins than the wild type. The molecular function was confirmed by expressing recombinant proteins in E. coli. The enzyme accepted both anthocyanidins (cyanidin, pelargonidin and delphinidin) and flavonols (kaempferol, quercetin and myricetin) and converted them to the corresponding 3-O-glucosides. The enzyme also accepted flavonoids which have not been found in Arabidopsis (delphinidin, myricetin). The molecular function of At5g17050 as flavonoid/anthocyanin 3-O-glucosyltransferase was confirmed using the anthocyaninless1 (anl1) mutant of Arabidopsis which showed a dramatic loss of glucosylated anthocyanin. The gene At5g17050 was expressed in all tissues investigated such as rosette leaves, stems, flower buds and roots.
   enzyme: flavonol 3-O-glucosyltransferase [Arabidopsis thaliana], encoded by UGT73B2 (AT4G34135); evidence: PMID 14697269. Note: The cDNA encoding a flavonol 3-O-glucosyltransferase (AtGT-1) was isolated from Arabidopsis thaliana. Its molecular function of attaching glucose to the 3-O-position of the C-ring was confirmed as recombinant protein expressed in E. coli. However, although the enzyme preferred to glucosylate the 3-O-position of flavonols such as kaempferol, quercetin and isorhamnetin, flavonoids missing the 3-hydroxyl group such as the flavanones eriodictyol and naringenin or the flavones luteolin and apigenin were glucosylated with high efficiency at the 7-O-position of the A-ring. In contrary to the reported substrate specificity of this enzyme another author reported the characterization of an enzyme encoded by the same locus (At4g34135) that has been specific for the 7-O-position (A-ring) of flavonols, flavanones and flavones but also had a lower affinity to glucosylate the 3-O-position (C-ring) of kaempferol and quercetin, eventually also forming the flavonol 3,5-diglucosides. The reversed position preference of the two reported enzymes originating from the same locus remains to be validated but may reflect the low substrate specificity of that glucosyltransferase (UGT73B2). Additional information: The Arabidopsis locus At4g34135 consists of two splice variants (At4g34135.1 and At4g34135.2)
   enzyme: quercetin 3-O-glucosyltransferase [Arabidopsis thaliana], encoded by UGT73C6 (AT2G36790); evidence: PMID 12900416. Note: Using a functional genomics approach to identify candidate genes in mutant lines of Arabidopsis lacking the commonly found flavonol-3-O-rhamnoside-7-O-rhamnosides, the cDNA encoding UDP-glucose:flavonol-3-O-glycoside-7-O-glucosyltransferase (UGT73C6) was isolated from Arabidopsis thaliana. Its molecular function of attaching a glucosyl residue to the 7-O-position of the flavonols kaempferol, quercetin and their 3-O-glycoside derivatives was confirmed by expressing and characterizing the recombinant protein in E. coli. UGT73C6 expressed a 10 time higher specific activity towards kaempferol/quercetin 3-O-rhamnoside in comparison to the corresponding aglycones. The glycosylation pattern obtained from UGT78D1 mutants and the preference of the 7-O-glucosyltransferase (UGT73C6) for glycosides indicates that the 7-O-glucosylation is the second step in forming the predominant flavonol diglycosides (flavonol 3-O-rhamnoside-7-O-rhamnoside, flavonol 3-O-rhamnoside-7-O-glucoside) present in Arabidopsis.
   enzyme: quercetin 3-O-glucosyltransferase [Pisum sativum], gene not recorded; inhibited by UDP (allosteric); evidence: PMID 160697, 6462109. Note: Glucosyltransferases involved in the production of flavonol triglucoside have been identified in crude enzyme extracts from Pisum sativum seedlings. It could be shown that three different glucosyltransferases are involved in the sequential glucosylation of flavonol aglycones such as kaempferol, quercetin and myrecitin. The partially purified kaempferol 3-O-glucosyltransferase accepted only flavonol aglycones forming the corresponding flavonol 3-O-monoglucoside but was unable to glucosylate resultant mono- or diglucoside. Although the enzyme could use TDP-glucose, UDP-glucose was the preferred donor with a threefold higher rate of glucose incorporation.
   enzyme: Glyma.02G104700 [Glycine max], encoded by Glyma.02G104700
   enzyme: Glyma.09G128400 [Glycine max], encoded by Glyma.09G128400
   enzyme: quercetin-3-O-glucosyltransferase [Allium cepa], gene not recorded. Note: Enzyme activity of quercetin-3-O-glucosyltransferase catalyzing the formation of quercetin-3-glucoside from quercetin was found in crude extracts from onion bulks of various onion cultivars (cv) and characterized with regard to molecular and catalytic properties. Quercetin-3-O-glucoside was only a minor flavonol component of onions with an average of 0.8 mg/100 g fresh weight. The red onion had about 4.5 times that amount while the white cultivar contained only traces of that flavonol. Despite this finding, quercetin-3-O-glucosyltransferase activity (~1.2 nmol x mg protein^-1 x min^-1) was also found in white onion cultivars. The quercetin-3-O-glucosyltransferase of the yellow cultivar Sapporoki was used to specify its activity across the onion bulk. From outer scale 3 (3.83 nmol x mg protein^-1 x min^-1) to inner scale 6 (3.02 nmol x mg protein^-1 x min^-1) the glucosyltransferase activity was higher than in the first two outer scales (1.16 and 2.13 nmol x mg protein^-1 x min^-1, respectively) indicating an ongoing biosynthesis of quercetin-3-glucoside towards the center of the bulb.
   enzyme: quercetin 3-O-glucosyltransferase [Arabidopsis thaliana], encoded by UGT78D1 (AT1G30530); evidence: PMID 12900416. Note: Using a functional genomics approach to identify candidate genes in mutant lines of Arabidopsis lacking the commonly found flavonol-3-O-rhamnoside-7-O-rhamnosides, the cDNA encoding UDP-rhamnose:flavonol-3-O-rhamnosyltransferase (UGT78D1) was isolated from Arabidopsis thaliana. Its molecular function of attaching a rhamnosyl residue to the 3-O-position of the flavonols kaempferol and quercetin was confirmed by expressing and characterizing the recombinant protein in E. coli. The glycosylation pattern obtained from UGT78D1 mutants and the preference of the 7-O-glucosyltransferase (UGT73C6) for glycosides rather than flavonol aglycons indicates that the 3-O-rhamnosylation is the first step in forming the predominant flavonol diglycosides (flavonol 3-O-rhamnoside-7-O-rhamnoside, flavonol 3-O-rhamnoside-7-O-glucoside) present in Arabidopsis.
   enzyme: quercetin 3-O-glucosyltransferase [Arabidopsis thaliana], encoded by UGT73B1 (AT4G34138). Note: The Arabidopsis thaliana UGT73B1 gene was shown to encode a protein with glucosyltransferase activity. The enzyme was expressed in E. coli as a GST-fusion protein. The purified protein was assayed for its substrate specificity: the enzyme was shown to catalyze the glucosylation of the naturally-occuring 2-cis-abscisate, as well as its 'unnatural' counterpart (-)-ABA.
   enzyme: Glyma.16G176000 [Glycine max], encoded by Glyma.16G176000
   enzyme: quercetin 3-O-glucosyltransferase [Arabidopsis thaliana], encoded by UGT71B1 (AT3G21750); evidence: PMID 11641410. Note: UGT71B1 is a glucosyltransferase that can attach glucose to a number of hydroxylated phenolic compounds as well as quercetins [PMID 15352060] in vitro. To date, the subcellular location of this protein has not been identified and its biological role has not been established in vivo. Nevertheless, its in vitro ability to target gentisate, a derivative of salicylate, as well quercetin indicates that it could potentially play a role in plant defense [PMID 11641410, 15352060].
2. quercetin-3-O-β-D-glucoside + UDP-α-D-glucose => quercetin 3-O-β-D-glucosyl-(1->2)-β-D-glucoside + UDP (EC 2.4.1.239; RXN-14000)
   enzyme: quercetin 3-O-glucoside 2"-glucosyltransferase [Pisum sativum], gene not recorded; inhibited by UDP (allosteric); evidence: PMID 160697, 6462109. Note: Glucosyltransferases involved in the production of flavonol triglucoside have been identified in crude enzyme extracts from Pisum sativum seedlings. It could be shown that three different glucosyltransferases are involved in the sequential glucosylation of flavonol aglycones such as kaempferol, quercetin and myrecitin. The partially purified flavonol 3-O-glucoside glucosyltransferase accepted only flavonol 3-O-monoglucosides forming the corresponding flavonol 3-O-diglucoside but was unable to glucosylate flavonol aglycones or diglucosides. The enzyme specifically attached glucose to the 2'-position of the kaempferol 3-O-glucose moiety. Although the enzyme could use TDP-glucose, UDP-glucose was the preferred donor with a threefold higher rate of glucose incorporation.
3. quercetin 3-O-β-D-glucosyl-(1->2)-β-D-glucoside + UDP-α-D-glucose => quercetin 3-O-β-D-glucosyl-(1->2)-glucosyl-(1->2)-β-D-glucoside + UDP + H+ (EC 2.4.1.240; RXN-14001)
   enzyme: quercetin 3-O-diglucoside 2"-glucosyltransferase [Pisum sativum], gene not recorded; inhibited by UDP (allosteric); evidence: PMID 160697, 6462109. Note: Glucosyltransferases involved in the production of flavonol triglucoside have been identified in crude enzyme extracts from Pisum sativum seedlings. It could be shown that three different glucosyltransferases are involved in the sequential glucosylation of flavonol aglycones such as kaempferol, quercetin and myrecitin. The partially purified flavonol 3-O-glycoside glucosyltransferase accepted only flavonol diglucosides forming the corresponding flavonol triglucosides but was unable to glucosylate flavonol aglycones or monoglucoside. The enzyme specifically attached glucose to the 2''-position of the kaempferol gentiobiose moiety. Although the enzyme could use TDP-glucose, UDP-glucose was the preferred donor with a threefold higher rate of glucose incorporation [PMID 6462109].

Genes (57): LjContig00222g0010297, Glyma.02G104600, Glyma.02G105300, UGT73B4, UGT73G1, UGT71D1, Glyma.12G058302, Lj3g0021326, Glyma.06G206700, LjContig00155g0000309, LjContig00155g0013494, Glyma.11G134300, UGT73B3, Lj4g0025345, UGT89B1, Lj1g0007161, UF3GT2, F3OGT, Glyma.02G104800, LjContig00155g0015810, Lj4g0004361, FGT, Lj6g0021042, UGT76E2, LjContig00155g0015949, Glyma.03G187600, Glyma.U031524, Lj1g0010913, Glyma.14G046500, Lj4g0013360, UGT76E1, UGT71C3, LjContig00155g0014724, UGT71C4, Glyma.01G067100, UGT78D2, LjContig00155g0003088, UGT88A1, UGT71B5, UGT72B3, UGT76E12, UGT78D3, UGT76E11, UGT73B2, UGT73C6, Lj2g0010208, UGT71B8, Glyma.02G104700, UGT73B5, Glyma.09G128400, UGT71C5, UGT78D1, UGT73B1, Lj5g0002064, UGT71C2, Glyma.16G176000, UGT71B1
